TUBB6: innate immunity interactions
Curated in InnateDB. Organism: Homo sapiens.

TUBB6 interacts with IL7R (physical association). anti bait coimmunoprecipitation, CD4-positive helper T cell, PMID 20167604